6-deoxy-6-sulfo-D-galactonate dehydratase
Rhea reaction RHEA:86351

Enzyme classification: EC 4.2.1.185, 6-deoxy-6-sulfo-D-galactonate dehydratase
Equation: 6-deoxy-6-sulfo-D-galactonate = 2-dehydro-3,6-dideoxy-6-sulfo-D-galactonate + H2O
Left side:
- 6-deoxy-6-sulfo-D-galactonate [6-deoxy-6-sulfo-D-galactonate(2−)]: CHEBI:235534; formula C6H10O9S, charge -2; SMILES O=C([O-])[C@H](O)[C@@H](O)[C@@H](O)[C@H](O)CS(=O)(=O)[O-]
Right side:
- 2-dehydro-3,6-dideoxy-6-sulfo-D-galactonate [2-dehydro-3,6-dideoxy-6-sulfo-D-galactonate(2−)]: CHEBI:235535; formula C6H8O8S, charge -2; SMILES O=C([O-])C(=O)C[C@@H](O)[C@H](O)CS(=O)(=O)[O-]
- H2O [water]: CHEBI:15377; formula H2O, charge 0; SMILES O
Reaction SMILES (left to right): O=C([O-])[C@H](O)[C@@H](O)[C@@H](O)[C@H](O)CS(=O)(=O)[O-]>>O=C([O-])C(=O)C[C@@H](O)[C@H](O)CS(=O)(=O)[O-].[H]O[H]
Status: approved, chemically balanced.
Cross-references: MetaCyc RXN-25601; KEGG R13607

Enzymes curated in Swiss-Prot (1 proteins, 1 organisms):
- Paracoccus wurundjeri: sfcF, 6-deoxy-6-sulfo-D-galactonate dehydratase (P0DY86; physiological direction left-to-right; experimental; PMID:40823846)

Literature: PMID:40823846
